Progesterone
Caenorhabditis elegans, Comparative Toxicogenomics Database, MeSH D011374

Progesterone results in decreased expression of mRNA:
- nhr-12, nhr-132, nhr-150, nhr-190, nhr-209, nhr-63 (PMID 21676746)

Progesterone results in increased expression of mRNA:
- nhr-105, nhr-35, nhr-69, nhr-94 (PMID 21676746)
